PDGFRB-SNX2 complex
Homo sapiens, CORUM

SNX1, SNX1A, and SNX2 were readily coimmunoprecipitated with PDGF receptors (beta isoform), while SNX4 was coimmunoprecipitated to a lesser extent. As with the insulin receptor and EGF receptor, no association was detectable between the PDGF receptor and SNX3. SNX2 = splice variant/isoform;

Functions: platelet-derived growth factor receptor activity; platelet-derived growth factor receptor binding
Cell line: human SNX expressed in COS7 cells
Purification: coimmunoprecipitation
Reference: PMID 9819414

Subunits (2):
- PDGFRB (platelet derived growth factor receptor beta): Platelet-derived growth factor receptor beta
- SNX2 (sorting nexin 2): Sorting nexin-2
